MNXR114185: 3'-phospho-5'-adenylyl sulfate:[dermatan]-N-acetyl-D-galactosamine 4-sulfotransferase

Reaction: adenosine 3',5'-bisphosphate (MNXM1103458) + Dermatan 4-sulfate (MNXM147464) = 3'-phosphoadenylyl sulfate (MNXM1104555) + Dermatan (MNXM737207)
Mass and charge balanced.
EC numbers: 2.8.2.35 (dermatan 4-sulfotransferase)

The same reaction in each source database:
- KEGG R10873 (3'-phospho-5'-adenylyl sulfate:[dermatan]-N-acetyl-D-galactosamine 4-sulfotransferase): 3'-Phosphoadenylyl sulfate + Dermatan <=> Adenosine 3',5'-bisphosphate + Dermatan 4-sulfate
